KRT18P41 (Homo sapiens): relations recorded in Comparative Toxicogenomics Database

KRT18P41 is affected by benzo[a]pyrene [PMID 26238291].